QTRT2: pathway-derived functional interactions
Reactome functional interaction network. Organism: Homo sapiens.

QTRT2 is functionally linked, without direction, to [same complex] QTRT1.